Aquastatin biosynthetic gene cluster encodes a versatile polyketide synthase capable of synthesising heteromeric depsides with diverse alkyl side chains†
The aquastatin biosynthetic gene cluster encodes a versatile polyketide synthase capable of synthesising heteromeric depsides with diverse alkyl side chains†. Nicolau Sbaraini, et al. Chem Sci. 2024 Oct 24;15(45). PMC11514314, F5

The biosynthesis of aquastatin-related heteromeric depsides. (A) Phylogenetic analysis of TE domain sequences from selected fungal NR-PKSs. TE domain sequences from depside-forming NR-PKSs that utilise the SAT domain for depside bond formation are distantly related to NR-PKSs that employ the TE domain for this purpose. TE-releasing mechanisms are indicated. A more extensive phylogenetic analysis is presented in Fig. S119†. (B) The proposed biosynthetic pathway to the aquastatins
